Circular Bacterial Bacteriocin (CBB) Superfamily (Transporter Classification Database)
============================================================

*1.C.53 is also shared with the BB Superfamily (see BB Superfamily list). Maqueda, M., M. Sánchez-Hidalgo, M. Fernández, M. Montalbán-López, E. Valdivia, and M. Martínez-Bueno. (2008). Genetic features of circular bacteriocins produced by Gram-positive bacteria. FEMS Microbiol. Rev. 32: 2-22.
1.C.28 - The Bacteriocin AS-48 Cyclic Polypeptide (Bacteriocin AS-48) Family
1.C.83 - The Gassericin (Gassericin) Family
1.C.84 - The Subtilosin (Subtilosin) Family